Pmm2 (MGI:MGI:1859214)
GO-CAM causal activity model. Organism: Mus musculus.

Other statements:
- Pmm2 (located in cytoplasm (part of Purkinje cell)) [direct assay: PMID 16115222]
- Pmm2 (located in neuronal cell body (part of Purkinje cell)) [direct assay: PMID 16115222]